AMP biosynthesis via de novo pathway in Streptococcus pyogenes serotype M1

Class: Purine metabolism

Sub-pathway: AMP from IMP
Step 1 of 2: Adenylosuccinate synthetase, gene purA (SPy_0160), UniProt Q9A1P8, EC 6.3.4.4
  IMP + L-aspartate + GTP = N(6)-(1,2-dicarboxyethyl)-AMP + GDP + phosphate + 2 H(+) [RHEA:15753]
  Cofactors: Mg(2+)
  Location: Cytoplasm
  Evidence for the pathway: by sequence model
